MNXR132386: thermolysin

Reaction: Leucyl-leucine + N-benzyloxycarbonylglycine = Benzyloxycarbonyl-Gly-Leu-Leu + H2O
Not balanced or not checked.
EC numbers: 3.4.24.27 (thermolysin)

The same reaction in each source database:
- SABIO-RK 13844: H2O + Benzyloxycarbonyl-Gly-Leu-Leu = Benzyloxycarbonyl-Gly + Leu-Leu
